Curated chemical-gene interactions, Comparative Toxicogenomics Database (part 2 of 2)
Organism: Mus musculus

- 3-((3,5-bis(trifluoromethyl)phenyl)methyloxy)-2-phenylpiperidine inhibits the reaction [norbinaltorphimine inhibits the reaction [the compound inhibits the reaction [PDYN gene mutant form promotes the reaction [[Methamphetamine results in increased dopamine metabolic process] which results in decreased abundance of Dopamine]]]], in Corpus Striatum (PMID 29467000)
- 3-((3,5-bis(trifluoromethyl)phenyl)methyloxy)-2-phenylpiperidine inhibits the reaction [norbinaltorphimine inhibits the reaction [the compound inhibits the reaction [PDYN gene mutant form promotes the reaction [[Methamphetamine results in increased dopamine metabolic process] which results in increased abundance of Dopamine metabolite]]]], in Corpus Striatum (PMID 29467000)
- the compound inhibits the reaction [Methamphetamine results in increased dopamine metabolic process], in Corpus Striatum (PMID 29467000)
- the compound inhibits the reaction [[Methamphetamine results in increased dopamine metabolic process] which results in decreased abundance of Dopamine], in Corpus Striatum (PMID 29467000)
- the compound inhibits the reaction [[Methamphetamine results in increased dopamine metabolic process] which results in increased abundance of Dopamine metabolite], in Corpus Striatum (PMID 29467000)
- the compound inhibits the reaction [PDYN gene mutant form promotes the reaction [Methamphetamine results in increased dopamine metabolic process]], in Corpus Striatum (PMID 29467000)
- the compound inhibits the reaction [PDYN gene mutant form promotes the reaction [[Methamphetamine results in increased dopamine metabolic process] which results in decreased abundance of Dopamine]], in Corpus Striatum (PMID 29467000)
- the compound inhibits the reaction [PDYN gene mutant form promotes the reaction [[Methamphetamine results in increased dopamine metabolic process] which results in increased abundance of Dopamine metabolite]], in Corpus Striatum (PMID 29467000)
- norbinaltorphimine inhibits the reaction [the compound inhibits the reaction [PDYN gene mutant form promotes the reaction [Methamphetamine results in increased dopamine metabolic process]]], in Corpus Striatum (PMID 29467000)
- norbinaltorphimine inhibits the reaction [the compound inhibits the reaction [PDYN gene mutant form promotes the reaction [[Methamphetamine results in increased dopamine metabolic process] which results in decreased abundance of Dopamine]]], in Corpus Striatum (PMID 29467000)
- norbinaltorphimine inhibits the reaction [the compound inhibits the reaction [PDYN gene mutant form promotes the reaction [[Methamphetamine results in increased dopamine metabolic process] which results in increased abundance of Dopamine metabolite]]], in Corpus Striatum (PMID 29467000)
- the compound results in increased ERK1 and ERK2 cascade, in Brain, Cell Line, Tumor (PMID 24599032)
- the compound inhibits the reaction [Dietary Fats results in increased fatty acid biosynthetic process], in Blood (PMID 21971952)
- the compound inhibits the reaction [Dietary Fats results in increased gluconeogenesis], in Blood (PMID 21971952)
- the compound promotes the reaction [INS1 protein results in increased glucose import], in Adipocytes, 3T3-L1 Cells (PMID 17885204)
- the compound results in increased glucose import, in Adipocytes, 3T3-L1 Cells (PMID 17885204)
- Wortmannin inhibits the reaction [the compound results in increased glucose import], in Adipocytes, 3T3-L1 Cells (PMID 17885204)
- the compound inhibits the reaction [3-Pyridinecarboxylic acid, 1,4-dihydro-2,6-dimethyl-5-nitro-4-(2-(trifluoromethyl)phenyl)-, Methyl ester results in decreased glutathione peroxidase activity], in Hippocampus, Mitochondria (PMID 37308051)
- the compound inhibits the reaction [GPX1 protein affects the reaction [Phencyclidine results in decreased glutathione peroxidase activity]], in Prefrontal Cortex, Cytosol (PMID 29037473)
- the compound inhibits the reaction [GPX1 protein affects the reaction [Phencyclidine results in decreased glutathione peroxidase activity]], in Prefrontal Cortex, Mitochondria (PMID 29037473)
- the compound inhibits the reaction [Phencyclidine results in decreased glutathione peroxidase activity], in Prefrontal Cortex, Cytosol (PMID 29037473)
- the compound inhibits the reaction [Phencyclidine results in decreased glutathione peroxidase activity], in Prefrontal Cortex, Mitochondria (PMID 29037473)
- the compound results in increased glutathione peroxidase activity, in Hippocampus (PMID 36682417)
- the compound results in increased humoral immune response mediated by circulating immunoglobulin, in Serum (PMID 23896123)
- the compound inhibits the reaction [Lipopolysaccharides results in increased I-kappaB kinase/NF-kappaB signaling], in Peritoneum, Macrophages (PMID 22849695)
- the compound inhibits the reaction [Trinitrobenzenesulfonic Acid results in increased I-kappaB kinase/NF-kappaB signaling] (PMID 22849695)
- the compound inhibits the reaction [Dietary Fats results in increased insulin secretion], in Blood (PMID 21971952)
- the compound inhibits the reaction [Lipopolysaccharides results in increased interleukin-1 beta production], in Macrophages, Cell Line (PMID 22494059)
- 3-((3,5-bis(trifluoromethyl)phenyl)methyloxy)-2-phenylpiperidine inhibits the reaction [norbinaltorphimine inhibits the reaction [the compound inhibits the reaction [PDYN gene mutant form promotes the reaction [Methamphetamine results in increased lipid oxidation]]]], in Corpus Striatum (PMID 29467000)
- 3-((3,5-bis(trifluoromethyl)phenyl)methyloxy)-2-phenylpiperidine inhibits the reaction [norbinaltorphimine inhibits the reaction [the compound inhibits the reaction [PDYN gene mutant form promotes the reaction [[Methamphetamine results in increased lipid oxidation] which results in increased abundance of 4-hydroxy-2-nonenal]]]], in Corpus Striatum (PMID 29467000)
- the compound inhibits the reaction [Methamphetamine results in increased lipid oxidation], in Corpus Striatum (PMID 29467000)
- the compound inhibits the reaction [[Methamphetamine results in increased lipid oxidation] which results in increased abundance of 4-hydroxy-2-nonenal], in Corpus Striatum (PMID 29467000)
- the compound inhibits the reaction [PDYN gene mutant form promotes the reaction [Methamphetamine results in increased lipid oxidation]], in Corpus Striatum (PMID 29467000)
- the compound inhibits the reaction [PDYN gene mutant form promotes the reaction [[Methamphetamine results in increased lipid oxidation] which results in increased abundance of 4-hydroxy-2-nonenal]], in Corpus Striatum (PMID 29467000)
- the compound results in decreased lipid oxidation, in Hippocampus (PMID 36682417)
- [the compound results in decreased lipid oxidation] which results in decreased abundance of 4-hydroxy-2-nonenal, in Hippocampus (PMID 36682417)
- norbinaltorphimine inhibits the reaction [the compound inhibits the reaction [PDYN gene mutant form promotes the reaction [Methamphetamine results in increased lipid oxidation]]], in Corpus Striatum (PMID 29467000)
- norbinaltorphimine inhibits the reaction [the compound inhibits the reaction [PDYN gene mutant form promotes the reaction [[Methamphetamine results in increased lipid oxidation] which results in increased abundance of 4-hydroxy-2-nonenal]]], in Corpus Striatum (PMID 29467000)
- the compound affects memory (PMID 36682417)
- the compound affects the reaction [GPX1 protein affects memory] (PMID 36682417)
- U 0126 affects the reaction [the compound affects the reaction [GPX1 protein affects memory]] (PMID 36682417)
- U 0126 inhibits the reaction [the compound affects memory] (PMID 36682417)
- 3-nitropropionic acid inhibits the reaction [the compound inhibits the reaction [[3-Pyridinecarboxylic acid, 1,4-dihydro-2,6-dimethyl-5-nitro-4-(2-(trifluoromethyl)phenyl)-, Methyl ester results in increased microglial cell activation] which results in increased expression of AIF1 protein]], in CA1 Region, Hippocampal (PMID 37308051)
- bryostatin 1 inhibits the reaction [the compound inhibits the reaction [[3-Pyridinecarboxylic acid, 1,4-dihydro-2,6-dimethyl-5-nitro-4-(2-(trifluoromethyl)phenyl)-, Methyl ester results in increased microglial cell activation] which results in increased expression of AIF1 protein]], in CA1 Region, Hippocampal (PMID 37308051)
- the compound inhibits the reaction [[3-Pyridinecarboxylic acid, 1,4-dihydro-2,6-dimethyl-5-nitro-4-(2-(trifluoromethyl)phenyl)-, Methyl ester results in increased microglial cell activation] which results in increased expression of AIF1 protein], in CA1 Region, Hippocampal (PMID 37308051)
- the compound inhibits the reaction [Methamphetamine results in increased microglial cell activation], in Substantia Nigra, Microglia (PMID 24430743)
- PRKCD affects the reaction [the compound inhibits the reaction [Methamphetamine results in increased microglial cell activation]], in Substantia Nigra, Microglia (PMID 24430743)
- the compound inhibits the reaction [GPX1 protein affects the reaction [Phencyclidine results in decreased NADH dehydrogenase (ubiquinone) activity]], in Prefrontal Cortex, Mitochondria (PMID 29037473)
- the compound inhibits the reaction [Phencyclidine results in decreased NADH dehydrogenase (ubiquinone) activity], in Prefrontal Cortex, Mitochondria (PMID 29037473)
- 3-nitropropionic acid inhibits the reaction [the compound inhibits the reaction [3-Pyridinecarboxylic acid, 1,4-dihydro-2,6-dimethyl-5-nitro-4-(2-(trifluoromethyl)phenyl)-, Methyl ester results in increased neuron death]], in CA1 Region, Hippocampal, Pyramidal Cells (PMID 37308051)
- bryostatin 1 inhibits the reaction [the compound inhibits the reaction [3-Pyridinecarboxylic acid, 1,4-dihydro-2,6-dimethyl-5-nitro-4-(2-(trifluoromethyl)phenyl)-, Methyl ester results in increased neuron death]], in CA1 Region, Hippocampal, Pyramidal Cells (PMID 37308051)
- the compound inhibits the reaction [3-Pyridinecarboxylic acid, 1,4-dihydro-2,6-dimethyl-5-nitro-4-(2-(trifluoromethyl)phenyl)-, Methyl ester results in increased neuron death], in CA1 Region, Hippocampal, Pyramidal Cells (PMID 37308051)
- the compound results in increased neuron differentiation, in Brain, Cell Line, Tumor (PMID 24599032)
- the compound inhibits the reaction [1-Methyl-4-phenyl-1,2,3,6-tetrahydropyridine results in increased positive regulation of apoptotic process], in Substantia Nigra, Neurons (PMID 15621629)
- the compound inhibits the reaction [Methamphetamine results in increased positive regulation of apoptotic process], in Brain, Neurons (PMID 24430743)
- PRKCD affects the reaction [the compound inhibits the reaction [Methamphetamine results in increased positive regulation of apoptotic process]], in Brain, Neurons (PMID 24430743)
- the compound inhibits the reaction [Lipopolysaccharides results in increased positive regulation of cell death], in Microglia, Cell Line (PMID 23102375)
- the compound promotes the reaction [[Ovalbumin co-treated with Lipopolysaccharides] results in increased positive regulation of cell population proliferation], in Spleen, Leukocytes (PMID 17193304)
- the compound promotes the reaction [Ovalbumin results in increased positive regulation of cell population proliferation], in Spleen, Leukocytes (PMID 17193304)
- the compound promotes the reaction [Ovalbumin results in increased positive regulation of humoral immune response mediated by circulating immunoglobulin], in Spleen, Leukocytes (PMID 17193304)
- the compound inhibits the reaction [Lipopolysaccharides results in increased positive regulation of inflammatory response], in Microglia, Cell Line (PMID 23102375)
- the compound results in increased positive regulation of insulin receptor signaling pathway, in Adipocytes, 3T3-L1 Cells (PMID 17885204)
- the compound inhibits the reaction [[Methamphetamine results in increased positive regulation of microglial cell activation] which results in decreased abundance of Dopamine], in Corpus Striatum (PMID 29467000)
- the compound inhibits the reaction [Lipopolysaccharides results in increased positive regulation of p38MAPK cascade], in Microglia, Cell Line (PMID 23102375)
- the compound results in increased positive regulation of peroxisome proliferator activated receptor signaling pathway, in 3T3-L1 Cells (PMID 23545455)
- 3-((3,5-bis(trifluoromethyl)phenyl)methyloxy)-2-phenylpiperidine inhibits the reaction [norbinaltorphimine inhibits the reaction [the compound inhibits the reaction [PDYN gene mutant form promotes the reaction [Methamphetamine results in increased positive regulation of reactive oxygen species biosynthetic process]]]], in Corpus Striatum (PMID 29467000)
- the compound inhibits the reaction [Methamphetamine results in increased positive regulation of reactive oxygen species biosynthetic process], in Corpus Striatum (PMID 29467000)
- the compound inhibits the reaction [PDYN gene mutant form promotes the reaction [Methamphetamine results in increased positive regulation of reactive oxygen species biosynthetic process]], in Corpus Striatum (PMID 29467000)
- norbinaltorphimine inhibits the reaction [the compound inhibits the reaction [PDYN gene mutant form promotes the reaction [Methamphetamine results in increased positive regulation of reactive oxygen species biosynthetic process]]], in Corpus Striatum (PMID 29467000)
- the compound results in increased positive regulation of T-helper 1 cell cytokine production, in CD4-Positive T-Lymphocytes (PMID 22940185)
- 3-((3,5-bis(trifluoromethyl)phenyl)methyloxy)-2-phenylpiperidine inhibits the reaction [norbinaltorphimine inhibits the reaction [the compound inhibits the reaction [PDYN gene mutant form promotes the reaction [Methamphetamine results in increased protein oxidation]]]], in Corpus Striatum (PMID 29467000)
- the compound inhibits the reaction [GPX1 protein affects the reaction [Phencyclidine results in increased protein oxidation]], in Prefrontal Cortex, Cytosol (PMID 29037473)
- the compound inhibits the reaction [GPX1 protein affects the reaction [Phencyclidine results in increased protein oxidation]], in Prefrontal Cortex, Mitochondria (PMID 29037473)
- the compound inhibits the reaction [Methamphetamine results in increased protein oxidation], in Corpus Striatum (PMID 29467000)
- the compound inhibits the reaction [PDYN gene mutant form promotes the reaction [Methamphetamine results in increased protein oxidation]], in Corpus Striatum (PMID 29467000)
- the compound inhibits the reaction [Phencyclidine results in increased protein oxidation], in Prefrontal Cortex, Mitochondria (PMID 29037473)
- the compound results in decreased protein oxidation, in Hippocampus (PMID 36682417)
- norbinaltorphimine inhibits the reaction [the compound inhibits the reaction [PDYN gene mutant form promotes the reaction [Methamphetamine results in increased protein oxidation]]], in Corpus Striatum (PMID 29467000)
- the compound inhibits the reaction [GPX1 protein affects the reaction [Phencyclidine results in increased reactive oxygen species biosynthetic process]], in Prefrontal Cortex, Cytosol (PMID 29037473)
- the compound inhibits the reaction [GPX1 protein affects the reaction [Phencyclidine results in increased reactive oxygen species biosynthetic process]], in Prefrontal Cortex, Mitochondria (PMID 29037473)
- the compound inhibits the reaction [Phencyclidine results in increased reactive oxygen species biosynthetic process], in Prefrontal Cortex, Mitochondria (PMID 29037473)
- the compound affects reactive oxygen species metabolic process, in Hippocampus, Synaptosomes (PMID 36682417)
- [the compound affects reactive oxygen species metabolic process] which results in decreased abundance of Reactive Oxygen Species, in Hippocampus, Synaptosomes (PMID 36682417)
- the compound results in increased regulation of defense response to fungus, in CD4-Positive T-Lymphocytes (PMID 22940185)
- the compound inhibits the reaction [3-Pyridinecarboxylic acid, 1,4-dihydro-2,6-dimethyl-5-nitro-4-(2-(trifluoromethyl)phenyl)-, Methyl ester affects regulation of mitochondrial membrane potential], in Hippocampus, Mitochondria (PMID 37308051)
- the compound inhibits the reaction [GPX1 protein affects the reaction [Phencyclidine affects regulation of mitochondrial membrane potential]], in Prefrontal Cortex, Mitochondria (PMID 29037473)
- the compound inhibits the reaction [Phencyclidine affects regulation of mitochondrial membrane potential], in Prefrontal Cortex, Mitochondria (PMID 29037473)
- the compound results in increased regulation of neurotrophin TRK receptor signaling pathway, in Brain, Cell Line, Tumor (PMID 24599032)
- the compound results in increased regulation of nitric oxide mediated signal transduction, in Neurons, Cell Line (PMID 23144451)
- the compound results in increased regulation of tumor necrosis factor production, in 3T3-L1 Cells (PMID 23545455)
- the compound inhibits the reaction [GPX1 protein affects the reaction [Phencyclidine results in decreased short-term memory]] (PMID 29037473)
- the compound inhibits the reaction [Phencyclidine results in decreased short-term memory] (PMID 29037473)
- the compound inhibits the reaction [GPX1 protein affects the reaction [Phencyclidine results in decreased social behavior]] (PMID 29037473)
- the compound inhibits the reaction [Phencyclidine results in decreased social behavior] (PMID 29037473)
- the compound inhibits the reaction [GPX1 protein affects the reaction [Phencyclidine results in decreased succinate dehydrogenase (ubiquinone) activity]], in Prefrontal Cortex, Mitochondria (PMID 29037473)
- the compound inhibits the reaction [Dietary Fats results in increased triglyceride biosynthetic process], in Blood (PMID 21971952)
- the compound inhibits the reaction [Lipopolysaccharides results in increased tumor necrosis factor production], in Macrophages, Cell Line (PMID 22494059)

Compound: ginsenoside Re (MeSH C049864)
